Ansamitocinoside P-3
KEGG compound C20139
Also called: AGP-3

## Properties
* Formula: C37H51ClN2O14
* Exact mass: 782.3029
* Mol weight: 783.26

## Reactions
* UDP-glucose + N-Demethylansamitocin P-3 <=> UDP + Ansamitocinoside P-3 (R09857, EC 2.4.1.-)
* Ansamitocinoside P-3 + Carbamoyl phosphate <=> 4''-O-Carbamoyl ansamitocinoside P-3 + Orthophosphate (R09858, EC 2.1.3.-)

## Pathways
* Biosynthesis of ansamycins (map01051)
* Biosynthesis of secondary metabolites (map01110)

## Classification
* Lipids > PK  Polyketides > PK05 Ansamycins and related polyketides

## Cross-references
* PubChem: 135626599
